MNXR171717: reaction in the MetaNetX namespace

Reaction: O2 + 1-O-methyl-20-hydroxy-(5Z,8Z,11Z,14Z)-eicosatetraenoate = 1-O-methyl-9-hydroperoxy-20-hydroxy-(5Z,7E,11Z,14Z)-eicosatetraenoate
Mass and charge balanced.

The same reaction in each source database:
- Rhea 61884: 1-O-methyl-20-hydroxy-(5Z,8Z,11Z,14Z)-eicosatetraenoate + O2 = 1-O-methyl-9-hydroperoxy-20-hydroxy-(5Z,7E,11Z,14Z)-eicosatetraenoate
